TRABD (TraB domain containing)
Signalling relations curated in SPIKE. Organism: Homo sapiens.

- Interacts with: BECN1 (IP) [PMID 20562859]